FUI1 (SGD:S000000138)
GO-CAM causal activity model. Organism: Saccharomyces cerevisiae S288C.

Annotated activities:
- FUI1 acts in uridine transmembrane transport [mutant phenotype: PMID 16854981]
- FUI1 acts in transmembrane transport [mutant phenotype: PMID 10827169]
- FUI1 has uridine transmembrane transporter activity [direct assay: PMID 16854981]
Other statements:
- FUI1 (located in cell periphery) [high throughput direct assay: PMID 26928762]
- FUI1 (located in fungal-type vacuole) [high throughput direct assay: PMID 26928762]
- FUI1 (located in plasma membrane) [high throughput direct assay: PMID 22842922]